A compound

## Properties
* Formula: C6H15O15P3
* Exact mass: 419.9624
* Mol weight: 420.10

## Reactions
* this compound + H2O <=> 1D-myo-Inositol 1,4-bisphosphate + Orthophosphate (R03394, EC 3.1.3.56)
* ATP + this compound <=> ADP + 1D-myo-Inositol 1,3,4,5-tetrakisphosphate (R03433, EC 2.7.1.127)
* 1D-myo-Inositol 1,3,4,5-tetrakisphosphate + H2O <=> this compound + Orthophosphate (R03434, EC 3.1.3.62)
* 1-Phosphatidyl-D-myo-inositol 4,5-bisphosphate + H2O <=> this compound + 1,2-Diacyl-sn-glycerol (R03435, EC 3.1.4.11)
* ATP + this compound <=> ADP + 1D-myo-Inositol 1,4,5,6-tetrakisphosphate (R05800, EC 2.7.1.151)
* 2 ATP + this compound <=> 2 ADP + 1D-myo-Inositol 1,3,4,5,6-pentakisphosphate (R10065, EC 2.7.1.151)

## Pathways
* Inositol phosphate metabolism (map00562)
* Metabolic pathways (map01100)
* MAPK signaling pathway (map04010)
* ErbB signaling pathway (map04012)
* Ras signaling pathway (map04014)
* Calcium signaling pathway (map04020)
* cGMP-PKG signaling pathway (map04022)
* cAMP signaling pathway (map04024)
* Chemokine signaling pathway (map04062)
* NF-kappa B signaling pathway (map04064)
* HIF-1 signaling pathway (map04066)
* Phosphatidylinositol signaling system (map04070)
* Sphingolipid signaling pathway (map04071)
* Phospholipase D signaling pathway (map04072)
* Oocyte meiosis (map04114)
* Adrenergic signaling in cardiomyocytes (map04261)
* Vascular smooth muscle contraction (map04270)
* VEGF signaling pathway (map04370)
* Apelin signaling pathway (map04371)
* Osteoclast differentiation (map04380)
* IgSF CAM signaling (map04517)
* Gap junction (map04540)
* Platelet activation (map04611)
* Neutrophil extracellular trap formation (map04613)
* NOD-like receptor signaling pathway (map04621)
* C-type lectin receptor signaling pathway (map04625)
* Natural killer cell mediated cytotoxicity (map04650)
* Th1 and Th2 cell differentiation (map04658)
* Th17 cell differentiation (map04659)
* T cell receptor signaling pathway (map04660)
* B cell receptor signaling pathway (map04662)
* Fc epsilon RI signaling pathway (map04664)
* Fc gamma R-mediated phagocytosis (map04666)
* Long-term potentiation (map04720)
* Neurotrophin signaling pathway (map04722)
* Retrograde endocannabinoid signaling (map04723)
* Glutamatergic synapse (map04724)
* Cholinergic synapse (map04725)
* Serotonergic synapse (map04726)
* Dopaminergic synapse (map04728)
* Long-term depression (map04730)
* Taste transduction (map04742)
* Phototransduction - fly (map04745)
* Inflammatory mediator regulation of TRP channels (map04750)
* Insulin secretion (map04911)
* GnRH signaling pathway (map04912)
* Estrogen signaling pathway (map04915)
* Melanogenesis (map04916)
* Thyroid hormone synthesis (map04918)
* Thyroid hormone signaling pathway (map04919)
* Oxytocin signaling pathway (map04921)
* Glucagon signaling pathway (map04922)
* Renin secretion (map04924)
* Aldosterone synthesis and secretion (map04925)
* Relaxin signaling pathway (map04926)
* Cortisol synthesis and secretion (map04927)
* Parathyroid hormone synthesis, secretion and action (map04928)
* GnRH secretion (map04929)
* AGE-RAGE signaling pathway in diabetic complications (map04933)
* Cushing syndrome (map04934)
* Growth hormone synthesis, secretion and action (map04935)
* Endocrine and other factor-regulated calcium reabsorption (map04961)
* Salivary secretion (map04970)
* Gastric acid secretion (map04971)
* Pancreatic secretion (map04972)
* Alzheimer disease (map05010)
* Parkinson disease (map05012)
* Huntington disease (map05016)
* Spinocerebellar ataxia (map05017)
* Pathways of neurodegeneration - multiple diseases (map05022)
* Vibrio cholerae infection (map05110)
* Shigellosis (map05131)
* Yersinia infection (map05135)
* Chagas disease (map05142)
* African trypanosomiasis (map05143)
* Amoebiasis (map05146)
* Human cytomegalovirus infection (map05163)
* Kaposi sarcoma-associated herpesvirus infection (map05167)
* Epstein-Barr virus infection (map05169)
* Human immunodeficiency virus 1 infection (map05170)
* Pathways in cancer (map05200)
* Glioma (map05214)
* Non-small cell lung cancer (map05223)
* Hepatocellular carcinoma (map05225)
* PD-L1 expression and PD-1 checkpoint pathway in cancer (map05235)
* Lipid and atherosclerosis (map05417)

## Modules
* Inositol phosphate metabolism, PI=> PIP2 => this compound => Ins(1,3,4,5)P4 (M00130)

## Networks
* Human T-cell leukemia virus 1 (HTLV-1) (nt06160)
* Human immunodeficiency virus 1 (HIV-1) (nt06161)
* Hepatitis B virus (HBV) (nt06162)
* Kaposi sarcoma-associated herpesvirus (KSHV) (nt06164)
* Epstein-Barr virus (EBV) (nt06165)
* Human cytomegalovirus (HCMV) (nt06167)
* Yersinia (nt06183)
* Calcium signaling (cancer) (nt06220)
* Hepatocellular carcinoma (nt06263)
* Non-small cell lung cancer (nt06266)
* Glioma (nt06273)
* CRH-ACTH-cortisol signaling (nt06310)
* Renin-angiotensin-aldosterone signaling (nt06316)
* CaSR-PTH signaling (nt06318)
* Alzheimer disease (nt06460)
* Huntington disease (nt06461)
* Spinocerebellar ataxia (nt06462)
* Parkinson disease (nt06463)
* Amyotrophic lateral sclerosis (nt06464)
* Prion disease (nt06465)
* Pathways of neurodegeneration (nt06466)
* Calcium signaling (nt06528)
* TCR/BCR signaling (nt06537)

This compound is D-myo-Inositol 1,4,5-trisphosphate.
KEGG compound C01245
Also called: 1D-myo-Inositol 1,4,5-trisphosphate; Inositol 1,4,5-trisphosphate; Ins(1,4,5)P3

## Cross-references
* CAS: 85166-31-0
* PubChem: 4466
* ChEBI: 16595
* KNApSAcK: C00007460
* PDB-CCD: I3P[PDBj]
* J-GLOBAL: J260.291A
